USP11-IGF2BP3 pathway
USP11 facilitates colorectal cancer proliferation and metastasis by regulating IGF2BP3 stability. Ya-Yu Huang, et al. Am J Transl Res. 2021;13(2):480-496. PMC7868846, F9

The USP11-IGF2BP3 pathway. USP11 can protect IGF2BP3 protein from degradation by deubiquitination to promote CRC proliferation, migration, and metastasis.

Possible Homo sapiens genes, matched automatically to the figure's text: IGF2BP3, WDTC1, USP11, PSMA1, PSMA2, PSMA3, PSMA4, PSMA5, PSMA6, PSMA7, PSMA8, PSMB1, PSMB10, PSMB2, PSMB3, PSMB4, PSMB5, PSMB6, PSMB7, PSMB8, PSMB9, PSMC1, PSMC2, PSMC3, PSMC4, PSMC5, PSMC6, PSMD1, PSMD10, PSMD11, PSMD12, PSMD13, PSMD14, PSMD2, PSMD3, PSMD4, PSMD5, PSMD6, PSMD7, PSMD8, PSMD9, PSME1, PSME2, PSME3, PSMF1, SEM1, USP5
